CD3G: pathway-derived functional interactions
Reactome functional interaction network. Organism: Homo sapiens.

- CD3G acts on [activation, catalysis, inhibition] PTPN11.
- CD3G acts on [activation, catalysis, same complex, same reaction, shared input] VAV1.
- CD3G acts on [activation, catalysis, same reaction] GRAP2, LAT, LCP2.
- CD3G acts on [activation, catalysis] PRKCQ.
- CD3G acts on [activation, same complex, shared input] CBL.
- CD3G acts on [activation, same reaction] ITK.
- CD3G acts on [activation] DBNL, FYB1, IL2, IL2RA, IL2RB, IL2RG, JUN, MAP4K1, SHC1.
- CD3G acts on [catalysis, same complex, shared input] VAV2, VAV3.
- CD3G acts on [catalysis] RAC1.
- CD3G acts on and is acted on by [activation, catalysis] CSK, PAG1, PTPN6.
- CD3G acts on and is acted on by [activation, same reaction] CD28, CD80, CD86.
- CD3G acts on and is acted on by [catalysis, same complex, shared input] CD247, CD3D, CD3E, CD4, FCGR1A, FCGR3A, HLA-DPA1, HLA-DPB1, HLA-DQA1, HLA-DQA2, HLA-DQB1, HLA-DQB2, HLA-DRA, HLA-DRB1, HLA-DRB3, HLA-DRB4, HLA-DRB5, IGHG1, IGHG2, IGHG3, IGHG4, IGHV, IGHV1-2, IGHV1-46, IGHV1-69, IGHV2-5, IGHV2-70, IGHV3-11, IGHV3-13, IGHV3-23, IGHV3-30, IGHV3-33, IGHV3-48, IGHV3-53, IGHV3-7, IGHV3-9, IGHV4-34, IGHV4-39, IGHV4-59, IGHV7-81, IGKC, IGKV1-12, IGKV1-16, IGKV1-17, IGKV1-33, IGKV1-39, IGKV1-5, IGKV1D-12, IGKV1D-16, IGKV2-29, IGKV2-30, IGKV2D-28, IGKV2D-30, IGKV2D-40, IGKV3-11, IGKV3-15, IGKV3-20, IGKV3D-20, IGKV4-1, IGKV5-2, IGLC1, IGLC2, IGLC3, IGLC6, IGLC7, IGLV, IGLV1-40, IGLV1-44, IGLV1-47, IGLV1-51, IGLV2-11, IGLV2-14, IGLV2-23, IGLV2-8, IGLV3-1, IGLV3-19, IGLV3-21, IGLV3-25, IGLV3-27, IGLV6-57, IGLV7-43, LCK, PLCG1, PLCG2, SYK, TRAC, TRAV19, TRAV29DV5, TRAV8-4, TRBC1, TRBV12-3, TRBV7-9, V1-11, V1-13, V1-16, V1-20, V1-3, V1-5, V1-7, V1-9, V2-11, V2-15, V2-17, V2-19, V2-8, V3-2, V3-3, V3-4, V4-1, V4-2, V4-6, V5-1, V5-4, V5-6, ZAP70.
- CD3G acts on and is acted on by [catalysis, shared input] FCGR2A.
- CD3G acts on and is inhibited (-) by [activation, inhibition, same complex, same reaction, shared input] JAK2.
- CD3G acts on and is inhibited (-) by [activation, inhibition, same reaction] IL12A, IL12B, IL12RB1, IL12RB2, TYK2.
- CD3G is acted on by [activation] GNB1, GNG2.
- CD3G is acted on by [catalysis, same complex, same reaction, shared input] FYN.
- CD3G is acted on by [catalysis] CD274, FGR, HCK, LYN, PDCD1, PDCD1LG2, PTPN22, SRC, YES1.
- CD3G is functionally linked, without direction, to [activation, catalysis, inhibition] PTPRC.
- CD3G is functionally linked, without direction, to [catalysis, inhibition] PTPRJ.
- CD3G is functionally linked, without direction, to [same complex, shared input] AAK1, ACTR2, ACTR3, AMPH, ARPC1A, ARPC2, ARPC3, ARPC4, ARPC5, B2M, BIN1, CD1A, CD1B, CD1C, CD1D, CD74, CD8A, CD8B, CLTA, CLTB, CLTC, CLTCL1, CRK, CTTN, DNAJC6, DNM2, DOCK1, ELMO1, ELMO2, EPS15, FCHO1, FCHO2, FNBP1, FNBP1L, GAK, GAPVD1, HIP1, HIP1R, HLA-A, HLA-B, HLA-C, HLA-DMA, HLA-DOA, HLA-E, HLA-F, HLA-G, HLA-H, HSPA8, ITSN1, NECAP1, OCRL, PACSIN2, PIK3C2A, PIK3CA, PIK3CB, PIK3R1, PIK3R2, RAB5A, REPS1, SGIP1, SH3BP2, SH3GL2, SLA2, SNX9, SYNJ1, SYNJ2, TRIP10, WASL.
- CD3G is functionally linked, without direction, to [same complex] TRAV3, TRB.
- CD3G is functionally linked, without direction, to [same reaction] MAPK8, STAT4, TBX21.
- CD3G is functionally linked, without direction, to [shared input] ARPC1B, MYH2, MYO1C.
- CD3G is inhibited by (-) [inhibition, same complex, shared input] AP2A1, AP2A2, AP2B1, AP2M1, AP2S1.
- CD3G is inhibited by (-) [inhibition] CD101, GNAI1, GNAI2, GNAI3, GNAO1, GNAZ, RGS1.